Anaerobic metabolic pathways in C
Flexibility in Anaerobic Metabolism as Revealed in a Mutant of  Chlamydomonas reinhardtii Lacking Hydrogenase  Activity. Alexandra Dubini, et al. J Biol Chem. 2009 Mar 13;284(11):7201-7213. PMC2652310, FIGURE 1

Anaerobic metabolic pathways in C. reinhardtii. Pathways at the upper right are proposed for succinate production and NADH reoxidation in the hydEF-1 mutant. Proteins encoded in the C. reinhardtii genome that are associated with the metabolisms depicted include the following: ACK, acetate kinase; ADH, bifunctional acetylaldehyde/alcohol dehydrogenase (alcohol dehydrogenase only in the case of the PDC pathway); FDX, ferredoxin; FMR, fumarate reductase; FUM, fumarase; HYD, hydrogenase; MDH, malate dehydrogenase; MME, malic enzyme; PAT, phosphate acetyltransferase; PDC, pyruvate decarboxylase; PEPC, phosphoenolpyruvate carboxylase; PFL, pyruvate formate-lyase; PFR, pyruvate-ferredoxin oxidoreductase; PYC, pyruvate carboxylase; PYK, pyruvate kinase. Known or putative cellular localizations of the proteins depicted are coded by color as follows: green for the chloroplast, red for the mitochondrion, orange for dual chloroplast/mitochondrion localization, blue for cytoplasm, and black for unknown. The cellular localizations of MDH1, -3, and -4, ACK2, PFL, and PAT1 were experimentally determined by Allmer et al. () and Atteia et al. (), respectively. The cellular localizations of the other enzymes were determined using ChloroP, TargetP, and Predotar softwares and are highly speculative. When possible a final predicted localization was determined by doing an average of all predictions.

Text mining of the figure suggests these Homo sapiens genes: MDH1, MDH2, PDC
